A lipid-related gene of Caenorhabditis elegans (LIPID MAPS Proteome Database).

EC Number: 3.1.1.-
Function: Probable lipid hydrolase. {ECO:0000250}.
Similarity: Contains 1 patatin domain. {ECO:0000305}.
Reactome pathways: Acyl chain remodeling of DAG and TAG
GO function: hydrolase activity (IEA)
GO process: lipid catabolic process (IEA)
GO component: lipid particle (IDA)
Domains: Acyl transferase/acyl hydrolase/lysophospholipase; Patatin/Phospholipase A2-related

The entry described above is C05D11.7, Protein C05D11.7 (Caenorhabditis elegans).